A compound

[Properties]
* Formula: C11H17O4PS2
* Exact mass: 308.0306
* Mol weight: 308.36

[Classification]
* Pesticides > Obsolete pesticides > Insecticides > Organophosphorus insecticides

The compound described above: Fensulfothion
KEGG compound C14510

[Cross-references]
* CAS: 115-90-2
* PubChem: 17395510
* ChEBI: 34760
* NIKKAJI: J2.899A
